EC 2.7.1.154: phosphatidylinositol-4-phosphate 3-kinase (BRENDA) (part 3 of 3)

Protein in Drosophila melanogaster: Pi3K68D (Q7JNX6) [Molz 1996]; diverse strains [MacDougall 2004]; studied in [Falasca 2007]
Natural substrates and products in Drosophila melanogaster: ATP + 1-phosphatidyl-1D-myo-inositol 4-phosphate -> ADP + 1-phosphatidyl-1D-myo-inositol 3,4-bisphosphate [MacDougall 2004]; the isozymes interact with and effect patterning of receptor signaling pathways, overview [MacDougall 2004]
Substrates and products in Drosophila melanogaster: ATP + 1-phosphatidyl-1D-myo-inositol-4-phosphate -> ADP + 1-phosphatidyl-1D-myo-inositol 3,4-bisphosphate [Molz 1996]; ATP + phosphatidylinositol -> ADP + phosphatidylinositol 3-phosphate [Molz 1996]; no activity with phosphatidylinositol 4,5-diphosphate [Molz 1996]
Metals and ions in Drosophila melanogaster: Mg2+ (the enzyme strictly requires the presence of Mg2+, inactive in presence of Mn2+) [Molz 1996]; inactive in presence of Mn2+ [Molz 1996]
Inhibitors (-) in Drosophila melanogaster: Wortmannin (IC50: 11 nM) [Molz 1996]
IC50 in Drosophila melanogaster: 0.000011 mM for Wortmannin (IC50: 11 nM) [Molz 1996]
Source tissue in Drosophila melanogaster: cuticle [MacDougall 2004]; larva [MacDougall 2004]; isozyme expression pattern and phenotype, Drk adaptor protein might be involved in localization of the isozymes, overview [MacDougall 2004]
Variants in Drosophila melanogaster: the catalytically inactive mutant of class II isozyme PI3K_68D can bind the Drk adaptor protein in vitro [MacDougall 2004]
Cloning in Drosophila melanogaster: expression in COS-7 cells. Specific activity of the enzyme purified from Drosophila lysate is significantly higher than that of Cpk derived from exogenous expression in COS-7 cells [Molz 1996]; expression of class I isozyme Dp110 enhances organ size by increasing the size of cells without perturbing patterning, ectopic expression of wild-type and catalytically inactive mutant of class II isozyme PI3K_68D in different patterns during Drosophila melanogaster disk development, phenotype analysis of adult cuticle [MacDougall 2004]
Names used in Drosophila melanogaster: class I phosphoinositide 3-kinase [MacDougall 2004]; class II phosphoinositide 3-kinase [MacDougall 2004]; class III phosphoinositide 3-kinase [MacDougall 2004]; phosphoinositide 3-kinase [MacDougall 2004]; PI3K [MacDougall 2004]; PI3K_68D [Falasca 2007]

Protein in Tachysurus fulvidraco: A0A2I4KAQ4, A0A2I4KAQ7 [Zhuo 2017]
Natural substrates and products in Tachysurus fulvidraco: ATP + 1-phosphatidyl-1D-myo-inositol 4-phosphate -> ADP + 1-phosphatidyl-1D-myo-inositol 3,4-bisphosphate [Zhuo 2017]
Cofactors in Tachysurus fulvidraco: ATP [Zhuo 2017]
Metals and ions in Tachysurus fulvidraco: Mg2+ (required) [Zhuo 2017]
Inhibitors (-) in Tachysurus fulvidraco: Wortmannin [Zhuo 2017]
Function in Tachysurus fulvidraco: evolution (PI3K enzyme sequence comparisons) [Zhuo 2017]; malfunction (PI3KCb and PI3KC2a mRNA levels re significantly lower in insulin + wortmannin group than those in single insulin group) [Zhuo 2017]; metabolism (insulin treatment shows no significant effect on GDH activity and mRNA expression of PI3KCa, PI3KCd, PI3KCg, PI3KC2b, PI3KC3 and eEF2 both in the in vivo and in vitro studies. Among seven PI3K members, PI3KCb and PI3KC2a are more sensitive to the insulin signaling pathway, and insulin stimulates hepatic protein synthesis in yellow catfish through PI3K signaling pathway) [Zhuo 2017]
Expression in Tachysurus fulvidraco: down-regulated (PI3KCb and PI3KC2a mRNA levels are significantly lower in insulin/wortmannin group than those in single insulin group. Single wortmannin treatment shows no differences on the mRNA level of all PI3Ks, but wortmannin pretreatment significantly reduces insulin-induced upregulation on the mRNA level of PI3KCb and PI3KC2a) [Zhuo 2017]; down-regulated (PI3KCb and PI3KC2a mRNA levels are significantly lower in insulin/wortmannin group than those in single insulin group. Single wortmannin treatment shows no differences on the mRNA level of all PI3Ks, but wortmannin pretreatment significantly reduces insulin-induced upregulation on the mRNA level of PI3KCb and PI3KC2a in insulin/wortmannin group than those in single insulin group) [Zhuo 2017]; up-regulated (insulin incubation also significantly upregulates the mRNA expression of PI3KCb and PI3KC2a) [Zhuo 2017]
Source tissue in Tachysurus fulvidraco: hepatocyte [Zhuo 2017]; liver [Zhuo 2017]
Subunits in Tachysurus fulvidraco: the class II PI3Ks contain a ras-binding domain, a N-C2 domain, a PIK domain, a catalytic domain, a Phox-homology domain, and a C-C2 domain [Zhuo 2017]
Cloning in Tachysurus fulvidraco: gene PI3KC2a, DNA and amino acid sequence determination and analysis, quantitative real-time PCR expression analysis. PI3K enzyme sequence comparisons [Zhuo 2017]; gene PI3KC2b, DNA and amino acid sequence determination and analysis, quantitative real-time PCR expression analysis, PI3K enzyme sequence comparisons [Zhuo 2017]
Names used in Tachysurus fulvidraco: class II PI3K [Zhuo 2017]; PI3KC2a [Zhuo 2017]; PI3KC2b [Zhuo 2017]

Protein in Homo sapiens PI3K-C2alpha: PI3K-C2alpha [Arcaro 2000, Domin 1997, Virbasius 1996, Gaidarov 2001, Domin 2000]; studied in [Turner 1998]; PIK3C2A (O00443) (PI3K-C2alpha) [Shepherd 2005]
Natural substrates and products in Homo sapiens PI3K-C2alpha: PI3K-C2alpha and PI3K-C2beta represent two downstream targets of the activated epidermal growth factor [Arcaro 2000]; the class II phosphoinositide 3-kinase C2.alpha. is activated by clathrin and regulates clathrin-mediated membrane trafficking [Gaidarov 2001]; ATP + phosphoinositides -> ADP + ? (enzyme plays a role in cellular signalling pathways, e.g. the insulin signalling pathways acting via class Ia and PI3K-C2alpha isozymes synthesizing 1-phosphatidyl-1D-myo-inositol 3,4,5-trisphosphate and affecting the glucose metabolism, the enzyme antagonizes with phosphatases both regulating the signalling pathways together, the enzyme is also involved in insulin resistance in peripheral tissues, overview) [Shepherd 2005]; enzyme regulation, overview [Shepherd 2005]
Substrates and products in Homo sapiens PI3K-C2alpha: ATP + 1-phosphatidyl-1D-myo-inositol-4-phosphate -> ADP + 1-phosphatidyl-1D-myo-inositol 3,4-bisphosphate [Domin 1997]; ATP + phosphatidylinositol -> ADP + phosphatidylinositol 3-phosphate [Domin 1997]; ATP + phosphoinositides -> ADP + ? (phosphorylation of the D-3 position on the inositol ring) [Shepherd 2005]

Organism in unnamed organism: PI3K-C2beta [Turner 1998]; PI3K-C2alpha [Turner 1998]

Protein in Cricetulus griseus: PI3K-C2alpha [Domin 2000]
Localisation in Cricetulus griseus: plasma membrane (constitutively associated with phospholipid membranes) [Domin 2000]

Protein in Cricetulus griseus PI3K-C2alpha: PI3K-C2alpha [Domin 2000]

Protein in Caenorhabditis elegans: studied in [Falasca 2007]

References:
[Arcaro 2000] Arcaro, A.; Zvelebil, M.J.; Wallasch, C.; Ullrich, A.; Waterfield, M.D.; Domin, J. Class II phosphoinositide 3-kinases are downstream targets of activated polypeptide growth factor receptors (2000), Mol. Cell. Biol., 20, 3817-3830.
[Domin 1997] Domin, J.; Pages, F.; Volinia, S.; Rittenhouse, S.E.; Zvelebil, M.J.; Stein, R.C.; Waterfield, M.D. Cloning of a human phosphoinositide 3-kinase with a C2 domain that displays reduced sensitivity to the inhibitor wortmannin (1997), Biochem. J., 326, 139-147.
[Molz 1996] Molz, L.; Chen, Y.W.; Hirano, M.; Williams, L.T. CpK is a novel class of Drosophila PtdIns 3-kinase containing a C2 domain (1996), J. Biol. Chem., 271, 13892-13899.
[Virbasius 1996] Virbasius, J.V.; Guilherme, A.; Czech, M.P. Mouse p170 is a novel phosphatidylinositol 3-kinase containing a C2 domain (1996), J. Biol. Chem., 271, 13304-13307.
[Gaidarov 2001] Gaidarov, I.; Smith, M.E.K.; Domin, J.; Keen, J.H. The class II phosphoinositide 3-kinase C2alpha is activated by clathrin and regulates clathrin-mediated membrane trafficking (2001), Mol. Cell, 7, 443-449.
[Turner 1998] Turner, S.J.; Domin, J.; Waterfield, M.D.; Ward, S.G.; Westwick, J. The CC chemokine monocyte chemotactic peptide-1 activates both the class I p85/p110 phosphatidylinositol 3-kinase and the class II PI3K-C2alpha (1998), J. Biol. Chem., 273, 25987-25995.
[Domin 2000] Domin, J.; Gaidarov, I.; Smith, M.E.K.; Keen, J.H.; Waterfield, M.D. The class II phosphoinositide 3-kinase PI3K-C2alpha is concentrated in the trans-Golgi network and present in clathrin-coated vesicles (2000), J. Biol. Chem., 275, 11943-11950.
[Shepherd 2005] Shepherd, P.R. Mechanisms regulating phosphoinositide 3-kinase signalling in insulin-sensitive tissues (2005), Acta Physiol. Scand., 183, 3-12.
[MacDougall 2004] MacDougall, L.K.; Gagou, M.E.; Leevers, S.J.; Hafen, E.; Waterfield, M.D. Targeted expression of the class II phosphoinositide 3-kinase in Drosophila melanogaster reveals lipid kinase-dependent effects on patterning and interactions with receptor signaling pathways (2004), Mol. Cell. Biol., 24, 796-808.
[Falasca 2007] Falasca, M.; Maffucci, T. Role of class II phosphoinositide 3-kinase in cell signalling (2007), Biochem. Soc. Trans., 35, 211-214.
[Zhuo 2017] Zhuo, M.Q.; Pan, Y.X.; Wu, K.; Xu, Y.H.; Luo, Z. Characterization and mechanism of phosphoinositide 3-kinases (PI3Ks) members in insulin-induced changes of protein metabolism in yellow catfish Pelteobagrus fulvidraco (2017), Gen. Comp. Endocrinol., 247, 34-45 .